Molybdopterin experimental

Functional roles, each with the reactions it catalyses.

Pterin-4-alpha-carbinolamine dehydratase (EC 4.2.1.96)
  rxn03236: 4a-Hydroxytetrahydrobiopterin <=> H2O + Dihydrobiopterin

Class: Experimental Subsystems